Reaction: S-adenosyl-L-homocysteine (MNXM1102167) + Precorrin 3A (MNXM1367100) + H(+) (MNXM1) = S-adenosyl-L-methionine (MNXM1363767) + Precorrin 2 (MNXM1372007)
Mass and charge balanced.
Compounds:
- S-adenosyl-L-homocysteine (MNXM1102167; chebi:57856), C14H20N6O5S, charge 0, SMILES NC1=NC=NC2=C1N=CN2[C@@H]1O[C@H](CSCC[C@H]([NH3+])C(=O)[O-])[C@@H](O)[C@H]1O
- Precorrin 3A (MNXM1367100; seedM:cpd03420), C43H42N4O16, charge -8, SMILES CC1C2=N/C(=C\C3=N/C(=C\C4=C(CC(=O)[O-])C(CCC(=O)[O-])=C(CC5=C(CCC(=O)[O-])C(CC(=O)[O-])=C1N5)N4)[C@@H](CCC(=O)[O-])[C@]3(C)CC(=O)[O-])[C@@H](CCC(=O)[O-])[C@]2(C)CC(=O)[O-]
- H(+) (MNXM1; mnx:PROTON), H, charge 1, SMILES [H+]
- S-adenosyl-L-methionine (MNXM1363767; chebi:59789), C15H23N6O5S, charge 1, SMILES C[S+](CC[C@H]([NH3+])C(=O)[O-])C[C@H]1O[C@@H](N2C=NC3=C2N=CN=C3N)[C@H](O)[C@@H]1O
- Precorrin 2 (MNXM1372007; seedM:cpd01620), C42H40N4O16, charge -8, SMILES C[C@@]1(CC(=O)[O-])C2=NC(=CC3=N/C(=C\C4=C(CC(=O)[O-])C(CCC(=O)[O-])=C(CC5=C(CCC(=O)[O-])C(CC(=O)[O-])=C(C2)N5)N4)[C@@H](CCC(=O)[O-])[C@]3(C)CC(=O)[O-])[C@H]1CCC(=O)[O-]

The same reaction in each source database:
- ModelSEED: S-Adenosyl-L-methionine + Precorrin 2 = S-Adenosyl-homocysteine + H+ + Precorrin 3A

Names: S-adenosyl-L-methionine:precorrin-4 C20-methyltransferase; R03948; S-Adenosyl-L-methionine:precorrin-4 C20-methyltransferase; S-adenosyl-L-methionine--precorrin-2 methyltransferase; precorrin-2 C20-methyltransferase; precorrin-2 C(20)-methyltransferase
EC numbers: 2.1.1.130 (precorrin-2 C(20)-methyltransferase)
Source identifiers: ModelSEED rxn02775
MetaNetX MNXR197735
